EC 1.2.1.44: cinnamoyl-CoA reductase

Class: Oxidoreductases (EC 1.-.-.-) > Acting on the aldehyde or oxo group of donors (EC 1.2.-.-) > With NAD(+) or NADP(+) as acceptor (EC 1.2.1.-)
Reaction catalysed:
- (E)-cinnamaldehyde + NADP(+) + CoA = (E)-cinnamoyl-CoA + NADPH + H(+)
Rhea reactions: (E)-cinnamaldehyde + NADP(+) + CoA = (E)-cinnamoyl-CoA + NADPH + H(+) (RHEA:10620); (E)-coniferaldehyde + NADP(+) + CoA = (E)-feruloyl-CoA + NADPH + H(+) (RHEA:64648); (E)-4-coumaraldehyde + NADP(+) + CoA = (E)-4-coumaroyl-CoA + NADPH + H(+) (RHEA:64652); (E)-sinapaldehyde + NADP(+) + CoA = (E)-sinapoyl-CoA + NADPH + H(+) (RHEA:64656)
Comments:
- Also acts on a number of substituted cinnamoyl esters of coenzyme A.
Pathways recorded on its proteins:
- Aromatic compound metabolism; phenylpropanoid biosynthesis (7)

Swiss-Prot proteins (7 in 4 organisms):
- Arabidopsis thaliana (Mouse-ear cress): CCR1 (Q9S9N9), CCR2 (Q9SAH9)
- Medicago truncatula (Barrel medic) (Medicago tribuloides): CAD2 (G7IYC1), CCR1 (A0A072VDF2), CCR2 (G7JEE5)
- Oryza sativa subsp. japonica (Rice): CCR1 (Q6K9A2)
- Petunia hybrida (Petunia): CCR1 (A0A059TC02)
